Organism: Homo sapiens
Category: Metabolite Pathway / Drug Action

Description:
Candesartan (also named Blopress or Atacand) is an active metabolite of angiotensin II receptor blockers (ARBs) pro drug, candesartan cilexetil. Candesartan cilexetil converts to candesartan rapidly in gastrointestinal tract during absorption. Candesartan competes with angiotensin II to bind type-1 angiotensin II receptor (AT1) in many tissues (e.g. vascular smooth muscle, the adrenal glands, etc.) to prevent increasing sodium, water reabsorption and peripheral resistance (that will lead to increasing blood pressure) via aldosterone secretion that is caused by angiotensin II. Therefore, action of candesartan binding to AT1 will result in decreasing blood pressure. For more information on the effects of aldosterone on electrolyte and water excretion, refer to the description of the spironolactone or triamterene pathways, which describes the mechanism of direct aldosterone antagonists. Candesartan is an effective agent for reducing blood pressure and may be used to treat essential hypertension and heart failure.

Steps:
1. Transport: Angiotensin-converting enzyme (ACE) => Angiotensin-converting enzyme (ACE)
2. Transport: Angiotensinogen (AGT) => Angiotensinogen (AGT)
3. Angiotensinogen (AGT) => Unknown + Angiotensin I; enzyme: Renin (REN); EC 3.4.23.15
4. Angiotensin I => Angiotensin II; enzyme: Angiotensin-converting enzyme (ACE)
5. Transport: Renin (REN) => Renin (REN)

Regulation:
Inhibition (-): Type-1 angiotensin II receptor (AGTR1) [Cell Membrane]; Candesartan [Cell Membrane]; Candesartan inhibition of Type-1 angiotensin II receptor
Angiotensin II activates (+) [Gαq:Guanosine diphosphate:Gβγ:Type-1 angiotensin II receptor]

Linked pathways:
Candesartan inhibition of Type-1 angiotensin II receptor

Proteins:
Gβ (GNB1, P62873); Angiotensinogen (AGT, P01019); Angiotensin-converting enzyme (ACE, P12821); Renin (REN, P00797); Guanine nucleotide-binding protein G(q) subunit alpha (GNAQ, P50148); Gγ (GNG2, P59768); Type-1 angiotensin II receptor (AGTR1, P30556)

Metabolites:
Angiotensin I; Angiotensin II; Candesartan; Guanosine diphosphate

References:
PMID 28796934, PMID 15165934, PMID 19534023, PMID 15564706, PMID 16820347, PMID 18831906, PMID 1378723, PMID 1543512, PMID 1567413, PMID 19078957, PMID 22307269, PMID 8825633, PMID 27108799, PMID 3095147

Pathway: Candesartan Action Pathway (SMP0000158, PW000278)